NorR regulon
Variovorax paradoxus S110, RegPrecise 3

Biological process: Nitrosative stress response
Effector: Nitric oxide
Regulator family: Fis
Regulator locus tag: Vapar_6323
Regulog: NorR - Comamonadaceae
Regulator type: Transcription factor
Regulation mode: activator (repressor)
Size: 2 genes in 2 operons
Method: comparative genomics reconstruction; positions are relative to the first gene's start codon

Regulated operons:
Operon norR
  Sites: TGTTGTATTTATGACCACA at -10 (score 4.5); CAGTGTCAGTTCGACCACA at 11 (score 4.3)
  norR (Vapar_6323): anaerobic nitric oxide reductase transcription regulator, Fis family
Operon hmp
  Sites: TGTGGTCGAACTGACACTG at -168 (score 4.3); TGTGGTCATAAATACAACA at -147 (score 4.5); TGTTGCGAATTTGACCACG at -121 (score 3.8)
  hmp (Vapar_6324): Flavohemoprotein (Hemoglobin-like protein) (Flavohemoglobin) (Nitric oxide dioxygenase) (EC 1.14.12.17)
